DTTP biosynthesis in Mycoplasmopsis pulmonis (strain UAB CTIP) (Mycoplasma pulmonis)

Class: Pyrimidine metabolism

Member: Thymidylate synthase, gene thyA (MYPU_5380), UniProt Q98Q31, EC 2.1.1.45
  dUMP + (6R)-5,10-methylene-5,6,7,8-tetrahydrofolate = 7,8-dihydrofolate + dTMP [RHEA:12104]
  Location: Cytoplasm
  Evidence for the pathway: by sequence model
